Tobacco Smoke Pollution (part 7 of 9)
Homo sapiens, Comparative Toxicogenomics Database, MeSH D014028

- MIR145 mRNA inhibits the reaction [Tobacco Smoke Pollution results in increased expression of TP53 protein] (PMID 30639269)
- 3-(4-methylphenylsulfonyl)-2-propenenitrile inhibits the reaction [Tobacco Smoke Pollution results in decreased expression of MIR200C mRNA] (PMID 23824089)
- MIR21 mRNA promotes the reaction [Tobacco Smoke Pollution results in decreased expression of PTEN protein] (PMID 29501572)
- [Polyribonucleotides results in decreased expression of MIR21 mRNA] inhibits the reaction [Tobacco Smoke Pollution results in decreased expression of MTOR protein] (PMID 34524572)
- [Polyribonucleotides results in decreased expression of MIR21 mRNA] inhibits the reaction [Tobacco Smoke Pollution results in decreased expression of PTEN protein] (PMID 34524572)
- [Polyribonucleotides results in decreased expression of MIR21 mRNA] inhibits the reaction [Tobacco Smoke Pollution results in increased expression of MIR21 mRNA] (PMID 34524572)
- MIR218-2 mRNA inhibits the reaction [Tobacco Smoke Pollution results in increased expression of and results in increased secretion of MUC5AC protein] (PMID 28864214)
- MIR218-2 mRNA inhibits the reaction [Tobacco Smoke Pollution results in increased expression of TNFRSF1A protein] (PMID 28864214)
- MIR218-2 mRNA inhibits the reaction [Tobacco Smoke Pollution results in increased phosphorylation of RELA protein] (PMID 28864214)
- TNFRSF1A protein inhibits the reaction [MIR218-2 mRNA inhibits the reaction [Tobacco Smoke Pollution results in increased expression of and results in increased secretion of MUC5AC protein]] (PMID 28864214)
- TNFRSF1A protein inhibits the reaction [MIR218-2 mRNA inhibits the reaction [Tobacco Smoke Pollution results in increased phosphorylation of RELA protein]] (PMID 28864214)
- MLH3 gene polymorphism affects the susceptibility to Tobacco Smoke Pollution (PMID 22623965)
- 6-hydroxy-2,5,7,8-tetramethylchroman-2-carboxylic acid inhibits the reaction [Tobacco Smoke Pollution results in increased expression of MMP1 mRNA] (PMID 10836612)
- Ascorbic Acid inhibits the reaction [Tobacco Smoke Pollution results in increased expression of MMP1 mRNA] (PMID 10836612)
- PPP2R1A protein affects the reaction [Tobacco Smoke Pollution results in increased expression of MMP1 mRNA] (PMID 22223484)
- PPP2R1A protein affects the reaction [Tobacco Smoke Pollution results in increased expression of MMP1 protein] (PMID 22223484)
- Sodium Azide inhibits the reaction [Tobacco Smoke Pollution results in increased expression of MMP1 mRNA] (PMID 10836612)
- Tobacco Smoke Pollution results in increased expression of and results in increased secretion of MMP1 protein (PMID 33220401)
- fisetin inhibits the reaction [Tobacco Smoke Pollution results in increased expression of and results in increased activity of MMP2 protein] (PMID 31606474)
- Tobacco Smoke Pollution results in decreased expression of and results in decreased secretion of MMP2 protein (PMID 30291989)
- Tobacco Smoke Pollution results in increased expression of and results in increased activity of MMP2 protein (PMID 31606474)
- fisetin inhibits the reaction [Tobacco Smoke Pollution results in increased expression of and results in increased activity of MMP9 protein] (PMID 31606474)
- Tobacco Smoke Pollution affects the expression of and results in increased secretion of MMP9 protein (PMID 30291989)
- Tobacco Smoke Pollution results in increased expression of and results in increased activity of MMP9 protein (PMID 31606474)
- Tobacco Smoke Pollution results in increased expression of and results in increased secretion of MMP9 protein (PMID 33220401)
- MPO gene polymorphism results in increased susceptibility to Tobacco Smoke Pollution (PMID 12111688)
- MSH3 gene polymorphism affects the susceptibility to Tobacco Smoke Pollution (PMID 22623965)
- 2-(2-amino-3-methoxyphenyl)-4H-1-benzopyran-4-one inhibits the reaction [Tobacco Smoke Pollution results in increased expression of MUC5AC mRNA] (PMID 21544845)
- 2-(2-amino-3-methoxyphenyl)-4H-1-benzopyran-4-one inhibits the reaction [Tobacco Smoke Pollution results in increased expression of MUC5AC protein] (PMID 21544845)
- 2-(4-morpholinyl)-8-phenyl-4H-1-benzopyran-4-one inhibits the reaction [Tobacco Smoke Pollution results in increased expression of MUC5AC mRNA] (PMID 21544845)
- 2-(4-morpholinyl)-8-phenyl-4H-1-benzopyran-4-one inhibits the reaction [Tobacco Smoke Pollution results in increased expression of MUC5AC protein] (PMID 21544845)
- Gefitinib inhibits the reaction [Tobacco Smoke Pollution results in increased expression of MUC5AC mRNA] (PMID 21544845)
- Gefitinib inhibits the reaction [Tobacco Smoke Pollution results in increased expression of MUC5AC protein] (PMID 21544845)
- pyrazolanthrone inhibits the reaction [Tobacco Smoke Pollution results in increased expression of MUC5AC mRNA] (PMID 21544845)
- pyrazolanthrone inhibits the reaction [Tobacco Smoke Pollution results in increased expression of MUC5AC protein] (PMID 21544845)
- TNFRSF1A protein promotes the reaction [Tobacco Smoke Pollution results in increased expression of and results in increased secretion of MUC5AC protein] (PMID 28864214)
- Tobacco Smoke Pollution results in decreased expression of and results in decreased secretion of MUC5AC protein (PMID 33660061)
- Tobacco Smoke Pollution results in increased expression of and results in increased secretion of MUC5AC protein (PMID 28864214)
- Tobacco Smoke Pollution results in decreased expression of and results in decreased secretion of MUC5B protein (PMID 33660061)
- NAT1 gene polymorphism affects the reaction [Tobacco Smoke Pollution results in increased abundance of Cotinine] (PMID 25156213)
- NAT1 gene polymorphism affects the susceptibility to Tobacco Smoke Pollution (PMID 25156213)
- [NAT1 gene SNP affects the susceptibility to Tobacco Smoke Pollution] which results in increased abundance of Cotinine (PMID 31809667)
- NAT1 protein affects the susceptibility to Tobacco Smoke Pollution (PMID 18499698)
- Tobacco Smoke Pollution results in increased activity of and affects the localization of NCF1 protein (PMID 22442701)
- Tobacco Smoke Pollution results in increased activity of and affects the localization of NCF2 protein (PMID 22442701)
- Acetylcysteine inhibits the reaction [Tobacco Smoke Pollution analog results in increased expression of NFE2L2 protein] (PMID 25568320)
- Ketanserin inhibits the reaction [Tobacco Smoke Pollution affects the localization of NFE2L2 protein] (PMID 22048642)
- NFE2L2 protein results in decreased susceptibility to Tobacco Smoke Pollution analog (PMID 25568320)
- sulforaphane metabolite promotes the reaction [[Tobacco Smoke Pollution co-treated with Particulate Matter] results in increased activity of NFE2L2 protein] (PMID 32387680)
- sulforaphane promotes the reaction [[Tobacco Smoke Pollution co-treated with Particulate Matter] results in increased activity of NFE2L2 protein] (PMID 32387680)
- [Tobacco Smoke Pollution co-treated with Particulate Matter] results in increased activity of NFE2L2 protein (PMID 32387680)
- 8-(4-chloro-phenylthio)-2'-O-methyladenosine-3'-5'-cyclic monophosphate inhibits the reaction [Tobacco Smoke Pollution analog results in increased degradation of NFKBIA protein] (PMID 22363678)
- NLRP10 protein inhibits the reaction [Tobacco Smoke Pollution results in decreased expression of NFKBIA mRNA] (PMID 29501574)
- Tobacco Smoke Pollution results in increased expression of and results in increased secretion of NGF protein (PMID 30076938)
- NLRP10 protein promotes the reaction [Tobacco Smoke Pollution results in increased expression of RELA mRNA] (PMID 29501574)
- NLRP10 protein promotes the reaction [Tobacco Smoke Pollution results in increased expression of RELA protein] (PMID 29501574)
- NLRP10 protein promotes the reaction [Tobacco Smoke Pollution results in increased expression of STAT3 protein] (PMID 29501574)
- [Tobacco Smoke Pollution results in increased expression of and results in increased activity of NOS2 protein] which results in increased abundance of Nitric Oxide (PMID 36049621)
- (+)-JQ1 compound promotes the reaction [Tobacco Smoke Pollution analog results in increased expression of NQO1 protein] (PMID 24733848)
- sulforaphane metabolite promotes the reaction [[Tobacco Smoke Pollution co-treated with Particulate Matter] results in increased expression of NQO1 mRNA] (PMID 32387680)
- sulforaphane promotes the reaction [[Tobacco Smoke Pollution co-treated with Particulate Matter] results in increased expression of NQO1 mRNA] (PMID 32387680)
- [Tobacco Smoke Pollution co-treated with Particulate Matter] results in increased expression of NQO1 mRNA (PMID 32387680)
- [OGG1 protein polymorphism co-treated with Tobacco Smoke Pollution] affects the abundance of 8-oxo-7,8-dihydrodeoxyguanine (PMID 23376476)
- Go 6976 inhibits the reaction [Tobacco Smoke Pollution analog results in increased expression of PLD1 mRNA] (PMID 26763395)
- Go 6976 inhibits the reaction [Tobacco Smoke Pollution analog results in increased phosphorylation of PLD1 protein] (PMID 26763395)
- oxophenylarsine inhibits the reaction [Tobacco Smoke Pollution analog results in increased expression of PLD1 mRNA] (PMID 26763395)
- oxophenylarsine inhibits the reaction [Tobacco Smoke Pollution analog results in increased phosphorylation of PLD1 protein] (PMID 26763395)
- Pertussis Toxin inhibits the reaction [Tobacco Smoke Pollution analog results in increased expression of PLD1 mRNA] (PMID 26763395)
- Pertussis Toxin inhibits the reaction [Tobacco Smoke Pollution analog results in increased phosphorylation of PLD1 protein] (PMID 26763395)
- SB 203580 inhibits the reaction [Tobacco Smoke Pollution analog results in increased expression of PLD1 mRNA] (PMID 26763395)
- SB 203580 inhibits the reaction [Tobacco Smoke Pollution analog results in increased phosphorylation of PLD1 protein] (PMID 26763395)
- PMS1 gene polymorphism affects the susceptibility to Tobacco Smoke Pollution (PMID 22623965)
- [Tobacco Smoke Pollution results in increased abundance of Cotinine] which affects the methylation of PRKG1 gene (PMID 34009014)
- Tobacco Smoke Pollution inhibits the reaction [8-Bromo Cyclic Adenosine Monophosphate results in increased expression of PRL mRNA] (PMID 20955787)
- Acetylcysteine inhibits the reaction [Tobacco Smoke Pollution analog results in increased expression of PTGS2 mRNA] (PMID 17255567)
- Curcumin inhibits the reaction [Tobacco Smoke Pollution results in increased expression of PTGS2 protein] (PMID 17363495)
- [Tobacco Smoke Pollution results in increased expression of PTGS2 protein] which results in increased abundance of Dinoprostone (PMID 36049621)
- 3-(4-methylphenylsulfonyl)-2-propenenitrile inhibits the reaction [Tobacco Smoke Pollution results in increased expression of RELA protein] (PMID 23824089)
- 8-(4-chloro-phenylthio)-2'-O-methyladenosine-3'-5'-cyclic monophosphate inhibits the reaction [Tobacco Smoke Pollution analog affects the localization of RELA protein] (PMID 22363678)
- TNFRSF1A protein promotes the reaction [Tobacco Smoke Pollution results in increased phosphorylation of RELA protein] (PMID 28864214)
- Tobacco Smoke Pollution results in increased expression of and affects the localization of RELA protein (PMID 30639269)
- benzyloxycarbonylleucyl-leucyl-leucine aldehyde inhibits the reaction [Tobacco Smoke Pollution results in decreased expression of SCARB1 protein] (PMID 22442701)
- catalase-polyethylene glycol inhibits the reaction [Tobacco Smoke Pollution results in decreased expression of SCARB1 protein] (PMID 22442701)
- diphenyleneiodonium inhibits the reaction [Tobacco Smoke Pollution results in decreased expression of SCARB1 protein] (PMID 22442701)
- Tobacco Smoke Pollution promotes the reaction [4-hydroxy-2-nonenal binds to SCARB1 protein] (PMID 22442701)
- Tobacco Smoke Pollution results in decreased expression of and affects the localization of SCARB1 protein (PMID 22442701)
- Tobacco Smoke Pollution results in decreased expression of and results in decreased secretion of SCGB1A1 protein (PMID 33660061, 33704509)
- Tobacco Smoke Pollution inhibits the reaction [SLC10A1 protein results in increased import of Taurocholic Acid] (PMID 27450509)
- Tobacco Smoke Pollution inhibits the reaction [SLC22A1 protein results in increased import of Tetraethylammonium] (PMID 27450509)
- Tobacco Smoke Pollution inhibits the reaction [SLC22A2 protein results in increased import of Tetraethylammonium] (PMID 28629854)
- Tobacco Smoke Pollution inhibits the reaction [SLC22A6 protein results in increased import of p-Aminohippuric Acid] (PMID 28629854)
- Tobacco Smoke Pollution inhibits the reaction [SLC22A8 protein results in increased import of estrone sulfate] (PMID 28629854)
- Tobacco Smoke Pollution inhibits the reaction [SLC22A9 protein results in increased import of estrone sulfate] (PMID 28629854)
- Acetylcysteine inhibits the reaction [Tobacco Smoke Pollution results in increased expression of SLC35D2 mRNA] (PMID 33146789)
- Tobacco Smoke Pollution inhibits the reaction [SLC47A1 protein results in increased import of Tetraethylammonium] (PMID 27450509)
- Tobacco Smoke Pollution inhibits the reaction [SLC47A2 protein results in increased import of Tetraethylammonium] (PMID 28629854)
- Tobacco Smoke Pollution inhibits the reaction [SLCO1B1 protein results in increased import of estrone sulfate] (PMID 27450509)
- Tobacco Smoke Pollution inhibits the reaction [SLCO1B3 protein results in increased import of 8-sulfocholecystokinin octapeptide] (PMID 27450509)
- Tobacco Smoke Pollution inhibits the reaction [SLCO2B1 protein results in increased import of estrone sulfate] (PMID 27450509)
- SMAD3 protein affects the reaction [Tobacco Smoke Pollution results in increased secretion of VEGFA protein] (PMID 23618901)
- andrographolide inhibits the reaction [Tobacco Smoke Pollution results in increased phosphorylation of STAT3 protein] (PMID 31128153)
- caryophyllene inhibits the reaction [Tobacco Smoke Pollution results in increased phosphorylation of STAT3 protein] (PMID 29154797)
- Genistein inhibits the reaction [Tobacco Smoke Pollution results in increased methylation of TCF21 promoter] (PMID 25214829)
- [4-(5-benzo(1,3)dioxol-5-yl-4-pyridin-2-yl-1H-imidazol-2-yl)benzamide results in decreased activity of TGFBR1 protein] inhibits the reaction [Tobacco Smoke Pollution results in increased secretion of VEGFA protein] (PMID 23618901)
- Tobacco Smoke Pollution results in increased expression of and results in increased secretion of TIMP1 protein (PMID 33220401)
- Ceftaroline inhibits the reaction [Tobacco Smoke Pollution results in increased expression of TLR2 protein] (PMID 27397760)
- Carbocysteine inhibits the reaction [Tobacco Smoke Pollution results in increased expression of TLR4 protein] (PMID 24076166, 24269501)
- Ceftaroline inhibits the reaction [Tobacco Smoke Pollution results in increased expression of TLR4 protein] (PMID 28720485)
- Ceftaroline inhibits the reaction [[Tetradecanoylphorbol Acetate co-treated with Tobacco Smoke Pollution] results in increased secretion of TNF protein] (PMID 28720485)
- Ceftaroline inhibits the reaction [Tobacco Smoke Pollution results in increased secretion of TNF protein] (PMID 28720485)
- sulforaphane inhibits the reaction [[Tobacco Smoke Pollution co-treated with Particulate Matter] results in increased expression of TNF mRNA] (PMID 32387680)
- sulforaphane metabolite inhibits the reaction [[Tobacco Smoke Pollution co-treated with Particulate Matter] results in increased expression of TNF mRNA] (PMID 32387680)
- [Tetradecanoylphorbol Acetate co-treated with Tobacco Smoke Pollution] results in increased secretion of TNF protein (PMID 28720485)
- [Tobacco Smoke Pollution co-treated with Particulate Matter] results in increased expression of TNF mRNA (PMID 32387680)
- Tobacco Smoke Pollution promotes the reaction [Lipopolysaccharides results in increased secretion of TNF protein] (PMID 29673796)
- 3'-methoxy-4'-nitroflavone inhibits the reaction [Tobacco Smoke Pollution results in decreased expression of TP53 mRNA] (PMID 17070097)
- 3'-methoxy-4'-nitroflavone inhibits the reaction [Tobacco Smoke Pollution results in decreased expression of TP53 protein] (PMID 17070097)
- sulforaphane metabolite promotes the reaction [[Tobacco Smoke Pollution co-treated with Particulate Matter] results in increased expression of TXN mRNA] (PMID 32387680)
- sulforaphane promotes the reaction [[Tobacco Smoke Pollution co-treated with Particulate Matter] results in increased expression of TXN mRNA] (PMID 32387680)
- [Tobacco Smoke Pollution co-treated with Particulate Matter] results in increased expression of TXN mRNA (PMID 32387680)
- sulforaphane metabolite promotes the reaction [[Tobacco Smoke Pollution co-treated with Particulate Matter] results in increased expression of TXNRD1 mRNA] (PMID 32387680)
- sulforaphane promotes the reaction [[Tobacco Smoke Pollution co-treated with Particulate Matter] results in increased expression of TXNRD1 mRNA] (PMID 32387680)
- [Tobacco Smoke Pollution co-treated with Particulate Matter] results in increased expression of TXNRD1 mRNA (PMID 32387680)
- Doxycycline promotes the reaction [Tobacco Smoke Pollution results in increased expression of UGT1A10 mRNA] (PMID 22273977)
- Doxycycline promotes the reaction [Tobacco Smoke Pollution results in increased expression of UGT1A8 mRNA] (PMID 22273977)
- Tobacco Smoke Pollution results in increased expression of and results in increased secretion of VEGFA protein (PMID 33220401)
- VEGFA gene SNP affects the susceptibility to [Tobacco Smoke Pollution co-treated with Arsenic] (PMID 23009795)
- VEGFA protein affects the susceptibility to Tobacco Smoke Pollution (PMID 23618901)
- andrographolide inhibits the reaction [Tobacco Smoke Pollution results in increased expression of VIM protein] (PMID 31128153)
- fisetin inhibits the reaction [Tobacco Smoke Pollution results in increased expression of VIM protein] (PMID 31606474)
- SB 3CT compound inhibits the reaction [Tobacco Smoke Pollution results in increased expression of VIM protein] (PMID 31606474)
- WNT5A protein affects the susceptibility to Tobacco Smoke Pollution (PMID 23349696)
- XBP1 protein results in decreased susceptibility to Tobacco Smoke Pollution analog (PMID 25568320)
- XRCC1 gene SNP affects the susceptibility to Tobacco Smoke Pollution (PMID 27592400)
- ZNF462 gene SNP affects the susceptibility to Tobacco Smoke Pollution (PMID 29059373)

Effects on cell and tissue processes:
- 2-(4-morpholinyl)-8-phenyl-4H-1-benzopyran-4-one inhibits the reaction [Tobacco Smoke Pollution results in increased activation of protein kinase B activity], in Bronchi, Epithelial Cells, Cell Line (PMID 21544845)
- 4-(5-benzo(1,3)dioxol-5-yl-4-pyridin-2-yl-1H-imidazol-2-yl)benzamide inhibits the reaction [Tobacco Smoke Pollution results in increased activation of protein kinase B activity], in Pleura, Epithelial Cells, Cell Line (PMID 30572104)
- Bleomycin promotes the reaction [Tobacco Smoke Pollution results in increased activation of protein kinase B activity], in Pleura, Epithelial Cells, Cell Line (PMID 30572104)
- fisetin inhibits the reaction [Tobacco Smoke Pollution results in increased activation of protein kinase B activity], in A549 Cells (PMID 31606474)
- fisetin inhibits the reaction [Tobacco Smoke Pollution results in increased activation of protein kinase B activity], in Bronchioles, Epithelial Cells (PMID 31606474)
- Gefitinib inhibits the reaction [Tobacco Smoke Pollution results in increased activation of protein kinase B activity], in Bronchi, Epithelial Cells, Cell Line (PMID 21544845)
- HIF1A protein promotes the reaction [Tobacco Smoke Pollution results in increased activation of protein kinase B activity], in Bronchi, Epithelial Cells, Cell Line (PMID 29501572)
- MIR21 mRNA promotes the reaction [HIF1A protein promotes the reaction [Tobacco Smoke Pollution results in increased activation of protein kinase B activity]], in Bronchi, Epithelial Cells, Cell Line (PMID 29501572)
- MIR21 mRNA promotes the reaction [Tobacco Smoke Pollution results in increased activation of protein kinase B activity], in Bronchi, Epithelial Cells, Cell Line (PMID 29501572)
- SB 3CT compound inhibits the reaction [Tobacco Smoke Pollution results in increased activation of protein kinase B activity], in A549 Cells (PMID 31606474)
- SB 3CT compound inhibits the reaction [Tobacco Smoke Pollution results in increased activation of protein kinase B activity], in Bronchioles, Epithelial Cells (PMID 31606474)
- Tobacco Smoke Pollution promotes the reaction [Bleomycin results in increased activation of protein kinase B activity], in Pleura, Epithelial Cells, Cell Line (PMID 30572104)
- Tobacco Smoke Pollution results in increased activation of protein kinase B activity, in Bronchi, Epithelial Cells, Cell Line (PMID 21544845, 29501572, 30579903)
- Tobacco Smoke Pollution results in increased activation of protein kinase B activity, in Pleura, Epithelial Cells, Cell Line (PMID 30572104)
- Tobacco Smoke Pollution results in increased activation of protein kinase B activity, in A549 Cells (PMID 31606474)
- Tobacco Smoke Pollution results in increased activation of protein kinase B activity, in Bronchioles, Epithelial Cells (PMID 31606474)
- Tobacco Smoke Pollution results in decreased ADP biosynthetic process, in Lung, Cells, Cultured (PMID 30291989)
- Tobacco Smoke Pollution affects alanine metabolic process, in Serum (PMID 32811491)
- Tobacco Smoke Pollution results in increased apoptotic nuclear changes, in Bronchi, Epithelial Cells, Cells, Cultured (PMID 27865774)
- Acetylcysteine inhibits the reaction [Tobacco Smoke Pollution analog results in increased apoptotic process], in Retina, Epithelial Cells, Cell Line (PMID 25568320)
- DDIT3 mutant form promotes the reaction [Tobacco Smoke Pollution analog results in increased apoptotic process], in Retina, Epithelial Cells, Cell Line (PMID 25568320)
- NFE2L2 protein inhibits the reaction [Tobacco Smoke Pollution analog results in increased apoptotic process], in Retina, Epithelial Cells, Cell Line (PMID 25568320)
- Tobacco Smoke Pollution analog results in increased apoptotic process, in Retina, Epithelial Cells, Cell Line (PMID 25568320)
- Tobacco Smoke Pollution analog results in increased apoptotic process, in Dendritic Cells (PMID 26169828)
- trimethyloxamine inhibits the reaction [Tobacco Smoke Pollution analog results in increased apoptotic process], in Retina, Epithelial Cells, Cell Line (PMID 25568320)
- [XBP1 mutant form co-treated with benzyloxycarbonylleucyl-leucyl-leucine aldehyde] promotes the reaction [Tobacco Smoke Pollution analog results in increased apoptotic process], in Retina, Epithelial Cells, Cell Line (PMID 25568320)
- Tobacco Smoke Pollution results in decreased ATP biosynthetic process, in Lung, Cells, Cultured (PMID 30291989)
- Tobacco Smoke Pollution affects behavior, in Brain (PMID 20056582)
- [Tobacco Smoke Pollution results in increased abundance of Cotinine] which results in decreased behavior (PMID 36513211)
- Tobacco Smoke Pollution affects blood vessel diameter maintenance, in Aorta, Endothelial Cells, Cells, Cultured (PMID 23454654)
- Tobacco Smoke Pollution results in decreased brain development, in Brain, Thalamus (PMID 33964643)
- Tobacco Smoke Pollution results in decreased brain development, in Brain, Prefrontal Cortex (PMID 33964643)
- KL protein inhibits the reaction [Tobacco Smoke Pollution results in increased cell death], in Lung, Epithelial Cells (PMID 26100223)
- Tobacco Smoke Pollution analog results in increased cell death, in Bronchi, Cell Line (PMID 26763395)
- Tobacco Smoke Pollution results in increased cell death, in Lung, Epithelial Cells (PMID 26100223)
- Tobacco Smoke Pollution results in increased cell death, in Bronchi, Epithelial Cells, Cells, Cultured (PMID 36594405)
- Tobacco Smoke Pollution affects cell differentiation, in Bronchi, Goblet Cells (PMID 27596523)
- Acetylcysteine inhibits the reaction [Tobacco Smoke Pollution analog results in decreased cell population proliferation], in Retina, Epithelial Cells, Cell Line (PMID 25568320)
- DDIT3 mutant form promotes the reaction [Tobacco Smoke Pollution analog results in decreased cell population proliferation], in Retina, Epithelial Cells, Cell Line (PMID 25568320)
- NFE2L2 protein inhibits the reaction [Tobacco Smoke Pollution analog results in decreased cell population proliferation], in Retina, Epithelial Cells, Cell Line (PMID 25568320)
- Tobacco Smoke Pollution analog results in decreased cell population proliferation, in Retina, Epithelial Cells, Cell Line (PMID 25568320)
- [XBP1 mutant form co-treated with benzyloxycarbonylleucyl-leucyl-leucine aldehyde] promotes the reaction [Tobacco Smoke Pollution analog results in decreased cell population proliferation], in Retina, Epithelial Cells, Cell Line (PMID 25568320)
- Tobacco Smoke Pollution results in decreased cell redox homeostasis, in Erythrocytes (PMID 30385265)
- [Tobacco Smoke Pollution results in decreased cell redox homeostasis] which results in decreased abundance of Glutathione, in Erythrocytes (PMID 30385265)
- Hyaluronic Acid inhibits the reaction [Tobacco Smoke Pollution results in decreased cellular metabolic process], in Keratinocytes, Cell Line (PMID 30856093)
- sacran inhibits the reaction [Tobacco Smoke Pollution results in decreased cellular metabolic process], in Keratinocytes, Cell Line (PMID 30856093)
- Tobacco Smoke Pollution results in decreased cellular metabolic process, in Keratinocytes, Cell Line (PMID 30856093)
- Tobacco Smoke Pollution results in decreased cholesterol homeostasis, in Blood (PMID 29459183)
- [Tobacco Smoke Pollution results in decreased cholesterol homeostasis] which results in increased abundance of Cholesterol, in Blood (PMID 29459183)
- Tobacco Smoke Pollution affects cilium assembly, in Lung, Epithelial Cells, Cells, Cultured, Intracellular Space (PMID 33660061)
- Tobacco Smoke Pollution results in decreased cilium movement, in Lung, Epithelial Cells, Cells, Cultured (PMID 33704509)
- Tobacco Smoke Pollution affects cilium organization, in Lung, Epithelial Cells, Cells, Cultured, Intracellular Space (PMID 33660061)
- Tobacco Smoke Pollution affects circulatory system process, in Cardiovascular System (PMID 22355401)
- Tobacco Smoke Pollution affects cognition, in Brain (PMID 33964643)
- Tobacco Smoke Pollution results in decreased cognition, in Brain (PMID 15626655, 17938742, 30894196)
- [Tobacco Smoke Pollution results in increased abundance of Cotinine] which results in decreased cognition (PMID 36513211)
- [Tobacco Smoke Pollution results in increased cyclooxygenase pathway] which results in increased positive regulation of prostaglandin biosynthetic process, in Granulosa Cells (PMID 36049621)
- Tobacco Smoke Pollution affects cytokine production involved in immune response, in Saliva (PMID 31766400)
- Tobacco Smoke Pollution results in increased delamination, in Mouth Mucosa, Cells, Cultured (PMID 27404394)
- Tobacco Smoke Pollution affects developmental growth, in Head (PMID 25140312)
- Tobacco Smoke Pollution affects DNA metabolic process, in Lung (PMID 24926563)
- Tobacco Smoke Pollution results in decreased DNA methylation, in Blood (PMID 25266401, 26017925)
- Tobacco Smoke Pollution affects DNA methylation on cytosine within a CG sequence, in Fetal Blood (PMID 22851337)
- Tobacco Smoke Pollution affects DNA methylation on cytosine within a CG sequence, in Spermatozoa (PMID 28576685)
- Tobacco Smoke Pollution affects DNA methylation on cytosine within a CG sequence, in Mouth Mucosa (PMID 28500316)
- Tobacco Smoke Pollution affects DNA methylation on cytosine within a CG sequence, in Blood (PMID 28500316, 32811491)
- Tobacco Smoke Pollution affects DNA methylation on cytosine within a CG sequence, in Fetal Blood, CD4-Positive T-Lymphocytes (PMID 31039056)
